Organism: Homo sapiens

Ligands in cell-cell communication lists:
- CE(18:1(11Z)): listed by MetaLinksDB; metabolite inhibition

Receptor: KCNT2
Protein name: Potassium channel subfamily T member 2